# Citric acid, anhydrous (USP)
KEGG drug D00037
Also called: Anhydrous citric acid (JP19)

## Properties
- Formula: C6H8O7
- Exact mass: 192.0270
- Mol weight: 192.12

## Efficacy
- Pharmaceutic aid (buffering agent, flavor)

## Classification
- Anatomical Therapeutic Chemical (ATC) classification > A ALIMENTARY TRACT AND METABOLISM > A09 DIGESTIVES, INCL. ENZYMES > A09A DIGESTIVES, INCL. ENZYMES > A09AB Acid preparations > A09AB04 Citric acid
- Risk category of Japanese OTC drugs > Third-class OTC drugs > Inorganic and organic chemicals > Anhydrous citric acid
- Drugs listed in the Japanese Pharmacopoeia > Chemicals

## Comment
- Same as: C00158
- ATC code: A09AB04
- Chemical structure group: DG00111
- Product (DG00111): D01222<JP>
- Product (mixture): D02953<US> D02954<US> D02955<US> D10793<JP/US> D12498<US>

## Cross-references
- CAS: 77-92-9
- PubChem: 7847105
- ChEBI: 30769
- PDB-CCD: CIT[PDBj] FLC[PDBj]
- LigandBox: D00037
- J-GLOBAL: J2.824J
